# Zur regulon

Organism: Kocuria rhizophila DC2201
Source: RegPrecise 3
Regulator type: Transcription factor
Regulation mode: repressor
Size: 3 genes in 1 operons
Method: comparative genomics reconstruction; positions are relative to the first gene's start codon

Regulated operons:
Operon znuA-znuC-znuB
  Sites: AGATGAGAATGGTTAGTGATA at -100 (score 4.6); TGATGACACTGATTCTCATCG at -63 (score 4.7)
  znuA (KRH_09480): Zinc ABC transporter, periplasmic-binding protein ZnuA
  znuC (KRH_09490): Zinc ABC transporter, ATP-binding protein ZnuC
  znuB (KRH_09500): Zinc ABC transporter, inner membrane permease protein ZnuB

Biological process: Zinc homeostasis
Effector: Zinc ion, (Zn2+)
Regulator family: FUR
Regulator locus tag: KRH_09520
Regulog: Zur - Micrococcineae
